PHAs Metabolism in Pseudomonas putida KT2440
Subsystem of iJN746, a genome-scale metabolic model of Pseudomonas putida KT2440. It holds 27 reactions and 5 genes.

- (R)-3-Hydroxydecanoyl-[acyl-carrier protein] + CoA <-> Acyl carrier protein + (R)-Hydroxydecanoyl-CoA in the cytosol. 3 Hydroxyacyl ACPCoA Transacylase, encoded by phaG [PP_1408].
- (R)-3-Hydroxydodecanoyl-[acyl-carrier protein] + CoA <-> Acyl carrier protein + (R)-3-Hydroxydodecanoyl-CoA in the cytosol. 3 Hydroxyacyl ACPCoA Transacylase, encoded by phaG [PP_1408].
- (R)-3-hydroxy-cis-dodec-5-enoyl-[acyl-carrier protein] + CoA <-> Acyl carrier protein + (R)-Hydroxydodecanoyl-5-en-CoA in the cytosol. 3 Hydroxyacyl ACPCoA Transacylase, encoded by phaG [PP_1408].
- (R)-3-Hydroxytetradecanoyl-[acyl-carrier protein] + CoA <-> Acyl carrier protein + (R)-3-hydroxytetradecanoyl-coa in the cytosol. 3 Hydroxyacyl ACPCoA Transacylase, encoded by phaG [PP_1408].
- (R)-3-hydroxy-cis-myristol-7-eoyl-[acyl-carrier protein] + CoA <-> Acyl carrier protein + (R)-3-hydroxy-cis-myristol-7-eoyl-CoA in the cytosol. 3 Hydroxyacyl ACPCoA Transacylase, encoded by phaG [PP_1408].
- (R)-3-Hydroxyhexanoyl-[acyl-carrier protein] + CoA <-> Acyl carrier protein + (R)-Hydroxyhexanoyl-CoA in the cytosol. 3 Hydroxyacyl ACPCoA Transacylase, encoded by phaG [PP_1408].
- (R)-3-Hydroxyoctanoyl-[acyl-carrier protein] + CoA <-> Acyl carrier protein + (R)-Hydroxyoctanoyl-CoA in the cytosol. 3 Hydroxyacyl ACPCoA Transacylase, encoded by phaG [PP_1408].
- (R)-Hydroxyoctanoyl-CoA + Medium-chain length Polyhydroxyalkanoate growing. -> C8:0-Medium-chain length Polyhydroxyalkanoate. + CoA in the cytosol. PHAPC80, encoded by phaC [PP_5005] or phaA [PP_5003] or phaA [PP_5003].
- C8:0-Medium-chain length Polyhydroxyalkanoate. + CoA -> (R)-Hydroxyoctanoyl-CoA + Medium-chain length Polyhydroxyalkanoate growing. in the cytosol. DPHAPC80, encoded by PP_5004.
- 3-Oxooctanoyl-CoA + H+ + NADPH <-> (R)-Hydroxyoctanoyl-CoA + NADP+ in the cytosol. 3R  3 Hydroxyacyl CoANADP oxidoreductase (EC 1.1.1.36), encoded by fabG [PP_1914].
- (R)-Hydroxydecanoyl-CoA + Medium-chain length Polyhydroxyalkanoate growing. -> C10:0-Medium-chain length Polyhydroxyalkanoate. + CoA in the cytosol. PHAPC100, encoded by phaC [PP_5005] or phaA [PP_5003].
- C10:0-Medium-chain length Polyhydroxyalkanoate. + CoA -> (R)-Hydroxydecanoyl-CoA + Medium-chain length Polyhydroxyalkanoate growing. in the cytosol. DPHAPC100, encoded by PP_5004.
- 3-Oxodecanoyl-CoA + H+ + NADPH <-> (R)-Hydroxydecanoyl-CoA + NADP+ in the cytosol. 3R  3 Hydroxyacyl CoANADP oxidoreductase (EC 1.1.1.36), encoded by fabG [PP_1914].
- (R)-3-Hydroxydodecanoyl-CoA + Medium-chain length Polyhydroxyalkanoate growing. -> C12:0-Medium-chain length Polyhydroxyalkanoate. + CoA in the cytosol. PHAPC120, encoded by phaC [PP_5005] or phaA [PP_5003].
- C12:0-Medium-chain length Polyhydroxyalkanoate. + CoA -> (R)-3-Hydroxydodecanoyl-CoA + Medium-chain length Polyhydroxyalkanoate growing. in the cytosol. DPHAPC120, encoded by PP_5004.
- 3-Oxododecanoyl-CoA + H+ + NADPH <-> (R)-3-Hydroxydodecanoyl-CoA + NADP+ in the cytosol. R  Hydroxyacyl CoANADP oxidoreductase, encoded by fabG [PP_1914].
- (R)-Hydroxydodecanoyl-5-en-CoA + Medium-chain length Polyhydroxyalkanoate growing. -> C12:1-Medium-chain length Polyhydroxyalkanoate. + CoA in the cytosol. PHAPC121, encoded by phaC [PP_5005] or phaA [PP_5003].
- C12:1-Medium-chain length Polyhydroxyalkanoate. + CoA -> (R)-Hydroxydodecanoyl-5-en-CoA + Medium-chain length Polyhydroxyalkanoate growing. in the cytosol. DPHAPC121, encoded by PP_5004.
- (R)-3-hydroxytetradecanoyl-coa + Medium-chain length Polyhydroxyalkanoate growing. -> C14:0-Medium-chain length Polyhydroxyalkanoate. + CoA in the cytosol. PHAPC140, encoded by phaA [PP_5003] or phaC [PP_5005].
- C14:0-Medium-chain length Polyhydroxyalkanoate. + CoA -> (R)-3-hydroxytetradecanoyl-coa + Medium-chain length Polyhydroxyalkanoate growing. in the cytosol. DPHAPC140, encoded by PP_5004.
- 3-Oxotetradecanoyl-CoA + H+ + NADPH <-> (R)-3-hydroxytetradecanoyl-coa + NADP+ in the cytosol. 3R  3 Hydroxyacyl CoANADP oxidoreductase (EC 1.1.1.36), encoded by fabG [PP_1914].
- (R)-3-hydroxy-cis-myristol-7-eoyl-CoA + Medium-chain length Polyhydroxyalkanoate growing. -> C14:1-Medium-chain length Polyhydroxyalkanoate. + CoA in the cytosol. PHAPC141, encoded by phaA [PP_5003] or phaC [PP_5005].
- C14:1-Medium-chain length Polyhydroxyalkanoate. + CoA -> (R)-3-hydroxy-cis-myristol-7-eoyl-CoA + Medium-chain length Polyhydroxyalkanoate growing. in the cytosol. DPHAPC141, encoded by PP_5004.
- (R)-Hydroxyhexanoyl-CoA + Medium-chain length Polyhydroxyalkanoate growing. -> C6:0-Medium-chain length Polyhydroxyalkanoate + CoA in the cytosol. PHAPC60, encoded by phaA [PP_5003] or phaC [PP_5005].
- C6:0-Medium-chain length Polyhydroxyalkanoate + CoA -> (R)-Hydroxyhexanoyl-CoA + Medium-chain length Polyhydroxyalkanoate growing. in the cytosol. DPHAPC60, encoded by PP_5004.
- 3-Oxohexanoyl-CoA + H+ + NADPH <-> (R)-Hydroxyhexanoyl-CoA + NADP+ in the cytosol. 3R  3 Hydroxyacyl CoANADP oxidoreductase (EC 1.1.1.36), encoded by fabG [PP_1914].
- C10:0-Medium-chain length Polyhydroxyalkanoate. + C12:0-Medium-chain length Polyhydroxyalkanoate. + C6:0-Medium-chain length Polyhydroxyalkanoate + C8:0-Medium-chain length Polyhydroxyalkanoate. <-> Medium-chain length Polyhydroxyalkanoate (Total) in the cytosol. PHA, no gene assigned.